MNXR197902: geissoschizine:NADP+ 4,21-oxidoreductase

Reaction: 4,21-dehydrogeissoschizine (MNXM1368748) + NADPH (MNXM738702) = NADP(+) (MNXM5) + Geissoschizine (MNXM733706)
Mass and charge balanced.
Compounds:
- 4,21-dehydrogeissoschizine (MNXM1368748; chebi:17294), C21H23N2O3, charge 1, SMILES C/C=C1/C=[N+]2CCC3=C(NC4=C3C=CC=C4)[C@@H]2C[C@@H]1/C(=C/O)C(=O)OC
- NADPH (MNXM738702; chebi:57783), C21H26N7O17P3, charge -4, SMILES NC(=O)C1=CN([C@@H]2O[C@H](COP(=O)([O-])OP(=O)([O-])OC[C@H]3O[C@@H](N4C=NC5=C4N=CN=C5N)[C@H](OP(=O)([O-])[O-])[C@@H]3O)[C@@H](O)[C@H]2O)C=CC1
- NADP(+) (MNXM5; chebi:58349), C21H25N7O17P3, charge -3, SMILES NC(=O)C1=CC=C[N+]([C@@H]2O[C@H](COP(=O)([O-])OP(=O)([O-])OC[C@H]3O[C@@H](N4C=NC5=C4N=CN=C5N)[C@H](OP(=O)([O-])[O-])[C@@H]3O)[C@@H](O)[C@H]2O)=C1
- Geissoschizine (MNXM733706; keggC:C02151), C21H24N2O3, charge 0, SMILES C/C=C1/CN2CCC3=C(NC4=CC=CC=C43)[C@@H]2C[C@@H]1C(C=O)C(=O)OC
EC numbers: 1.3.1.36 (geissoschizine dehydrogenase)

The same reaction in each source database:
- KEGG R03860 (geissoschizine:NADP+ 4,21-oxidoreductase): Geissoschizine + NADP+ <=> 4,21-Dehydrogeissoschizine + NADPH
